Entner-Doudoroff shunt (MetaCyc pathway; reactions matched in BKMS-react)

- phosphogluconate dehydratase (EC 4.2.1.12) [Escherichia coli K-12 edd]: 6-phospho-D-gluconate = 2-dehydro-3-deoxy-6-phospho-D-gluconate + H2O
   note: natural substrates
   ids: KEGG R02036; MetaCyc PGLUCONDEHYDRAT-RXN; BRENDA BR3385
- 2-dehydro-3-deoxy-phosphogluconate aldolase (EC 4.1.2.14) [Escherichia coli K-12 eda; Bacillus subtilis subsp. subtilis str. 168 kdgA]; 2-dehydro-3-deoxyglucarate aldolase (EC 4.1.2.20) [Escherichia coli K-12 garL]; 2-dehydro-3-deoxy-D-gluconate aldolase (EC 4.1.2.51) [Escherichia coli K-12 yagE]; 2-dehydro-3-deoxy-phosphogluconate/2-dehydro-3-deoxy-6-phosphogalactonate aldolase (EC 4.1.2.55): 2-dehydro-3-deoxy-6-phospho-D-gluconate = pyruvate + D-glyceraldehyde 3-phosphate
   note: natural substrates
   ids: KEGG R05605; MetaCyc KDPGALDOL-RXN; BRENDA BR345,BS416125
Gene names in square brackets are Swiss-Prot proteins with that EC number.